# Diprenorphine hydrochloride
KEGG drug D07864
Also called: Large Animal Revivon (TN)

[Properties]
- Formula: C26H35NO4. HCl
- Exact mass: 461.2333
- Mol weight: 462.02

[Efficacy]
- Antidote, Narcotic antagonist, Opioid receptor agonist/antagonist

[Targets]
- OPRK1
- OPRM1

[Pathways of the targets]
- Neuroactive ligand-receptor interaction (hsa04080)

[Class]
- Analgesic
- DG01587  Opioid receptor agonist/antagonist

[Classification]
- Drug groups > Analgesic > DG01587  Opioid receptor agonist/antagonist > DG01273  Diprenorphine
- Target-based classification of drugs > G Protein-coupled receptors > Rhodopsin family > Opioid > OPRM1
- Target-based classification of drugs > G Protein-coupled receptors > Rhodopsin family > Opioid > OPRK1

[Comment]
- Morphinan derivative
- Chemical structure group: DG01273

[Cross-references]
- CAS: 16808-86-9
- PubChem: 96024560
- LigandBox: D07864
- NIKKAJI: J391.486K
